Signaling cascades participating in presynaptic dormancy reduction
Presynaptically silent synapses: dormancy and awakening of presynaptic vesicle release. Devon C. Crawford, et al. Neuroscientist. ;18(3):216-223. PMC3951726, F4

Signaling cascades participating in presynaptic dormancy reduction. Under some conditions, inactivity and increased cAMP activate previously dormant terminals. Calcium-dependent adenylyl cyclase VIII (AC8) knockout prevents recovery of active terminals when elevated neuronal activity is removed, so AC8 may be the cAMP source responsible for this form of unsilencing. In other contexts multiple bursts of high frequency stimulation (HFS), which often causes strong calcium influx and long-term potentiation, lead to presynaptic awakening. Both activity reduction and HFS require protein kinase A (PKA) signaling for presynaptic activation, but how ostensibly opposite changes in activity both recruit PKA in different experimental contexts remains unknown. Once PKA is activated, phosphorylation events may slow priming protein degradation. Additionally, PKA phosphorylates and thereby activates nuclear transcription factors (blue arrow and inset) like cAMP response element-binding protein (CREB), and this may increase synthesis of presynaptic proteins vital for vesicle priming and release (purple arrow and inset). A third pathway to unsilencing is via phorbol esters, which enhance function of the priming protein Munc13-1. Under this model of dormancy reduction, postsynaptic responses are restored once the presynaptic terminal regains the ability to release neurotransmitter.

Text mining of the figure suggests these Homo sapiens genes: PRKACG, PRKAR1B, ADCY8, PRKAR1A, PRKACB, PRKAR2B, PRKACA, PRKAR2A
